iECS88_1305: Citric Acid Cycle
Organism: Escherichia coli S88
14 reactions and 21 genes.

1. Fumarate reductase, EC 1.3.99.1
   2-Demethylmenaquinol 8 + Fumarate → 2-Demethylmenaquinone 8 + Succinate  (cytosol)
   Genes: frdD and frdC and frdB and frdA

2. Succinyl-CoA synthetase (ADP-forming), EC 6.2.1.5
   ATP + CoA + Succinate ⇌ ADP + Phosphate + Succinyl-CoA  (cytosol)
   Genes: sucC and sucD

3. Fumarase, EC 4.2.1.2
   Fumarate + H2O ⇌ L-Malate  (cytosol)
   Genes: fumA or fumC

4. Malate oxidase, EC 1.1.5.4
   L-Malate + O2 ⇌ Hydrogen peroxide + Oxaloacetate  (cytosol)

5. Citrate synthase, EC 2.3.3.16, 2.3.3.1, 2.3.3.3
   Acetyl-CoA + H2O + Oxaloacetate → Citrate + CoA + H+  (cytosol)
   Genes: gltA

6. Aconitase (half-reaction A, Citrate hydro-lyase), EC 4.2.1.3
   Citrate ⇌ Cis-Aconitate + H2O  (cytosol)
   Genes: acnB or acnA

7. Aconitase (half-reaction B, Isocitrate hydro-lyase), EC 4.2.1.3
   Cis-Aconitate + H2O ⇌ Isocitrate  (cytosol)
   Genes: acnB or acnA

8. Isocitrate dehydrogenase (NADP), EC 1.1.1.42
   Isocitrate + NADP+ ⇌ 2-Oxoglutarate + CO2 + NADPH  (cytosol)
   Genes: icd

9. 2-Oxogluterate dehydrogenase, EC 1.2.1.52, 2.3.1.61, 1.8.1.4, 1.2.4.2
   2-Oxoglutarate + CoA + NAD+ → CO2 + NADH + Succinyl-CoA  (cytosol)
   Genes: lpd and sucA and sucB

10. Citrate lyase, EC 4.1.3.6
   Citrate → Acetate + Oxaloacetate  (cytosol)
   Genes: (citF and citE and citD) and citX

11. Malate dehydrogenase, EC 1.1.1.37, 1.1.1.299
   L-Malate + NAD+ ⇌ H+ + NADH + Oxaloacetate  (cytosol)
   Genes: mdh

12. Malate dehydrogenase (ubiquinone 8 as acceptor)
   L-Malate + Ubiquinone-8 → Oxaloacetate + Ubiquinol-8  (cytosol)
   Genes: mqo

13. Malate dehydrogenase (menaquinone 8 as acceptor)
   L-Malate + Menaquinone 8 → Menaquinol 8 + Oxaloacetate  (cytosol)
   Genes: mqo

14. Fumarate reductase
   Fumarate + Menaquinol 8 → Menaquinone 8 + Succinate  (cytosol)
   Genes: frdD and frdC and frdB and frdA